EC 4.1.1.17: ornithine decarboxylase (BRENDA) (part 1 of 10)
Reaction: L-ornithine = putrescine + CO2
Class: Lyases > Carbon-carbon lyases > Carboxy-lyases
Synonyms: AdoMetDC/ODC, bODC, Decarboxylase, ornithine, dODC, LDC/ODC, lysine/ornithine decarboxylase, ODC, ODC-paralogue, ornithine decarboxylase, PfAdoMetDC-ODC, PfODC/AdoMetDC, S-adenosylmethionine decarboxylase/ornithine decarboxylase, SpeC, XODC1, XODC2
BRENDA pathways: lysine metabolism; polyamine pathway
KEGG pathways: Arginine and proline metabolism; Biosynthesis of secondary metabolites; Glutathione metabolism; Glycine, serine and threonine metabolism; Lysine degradation; Microbial metabolism in diverse environments; Tropane, piperidine and pyridine alkaloid biosynthesis
MetaCyc pathways: L-arginine degradation III (arginine decarboxylase/agmatinase pathway); L-arginine degradation IV (arginine decarboxylase/agmatine deiminase pathway); L-lysine degradation I; L-lysine degradation X; aminopropylcadaverine biosynthesis; arginine dependent acid resistance; baumannoferrin biosynthesis; bisucaberin biosynthesis; cadaverine biosynthesis; desferrioxamine B biosynthesis; desferrioxamine E biosynthesis; lupanine biosynthesis; norspermidine biosynthesis; putrescine biosynthesis I; putrescine biosynthesis II; putrescine biosynthesis III; rhizobactin 1021 biosynthesis; spermidine biosynthesis III; superpathway of ornithine degradation

Protein in Homo sapiens: studied in [Hietala 1990, Steven 1989, Halmekyto 1991, Bachrach 2002, Qu 2003, Wallstrom 1999, Chabanon 2005, Stabellini 2004, Schipper 2004, Levin 2004, Young 2006, Tian 2007, Shantz 2007, Nilsson 2006, Levin 2007, Hoeytoe 2007, Vanisree 2006, Saunders 2006, Kanerva 2008a, Deng 2008, Snapir 2008a, Snapir 2008b, Bekaert 2008, Svensson 2008, Koomoa 2008]; studied in [Rounbehler 2009, Hubner 2008, Liao 2008a, Liao 2008b, Maekitie 2010, Zell 2009, Grimminger 2010, Brown 2009, Maekitie 2009b, Geerts 2010, Billaudel 2009b, Ivanov 2010, Kucharzewska 2010, Lange 2014, Liu 2011, Kanerva 2008b]; ODC1 (P11926) [Almrud 2000, Dufe 2007, Wu 2008, Snapir 2008c, Singh 2018, Kim 2017, Wu 2015]; patients suffering from Helicobacter pylori-infected gastritis [Linsalata 2004]; gene odc [Hsu 2006, Hsu 2008]; patients with colorectal adenoma and adenocarcinoma [Ma 2007]; patients with chronic superficial gastritis, chronic atrophic gastritis with and without intestinal metaplasia, gastric dysplasia, and gastric cancer [Miao 2007]
Natural substrates and products in Homo sapiens: L-Orn -> ? (alteration in the key enzyme in the growth-associated pathway of polyamine biosynthesis may play a role in colon tumor progression) [Hietala 1990]; L-ornithine -> putrescine + CO2 (involved in polyamine biosynthesis) [Bachrach 2002]; L-ornithine -> putrescine + CO2 (first step in polyamine biosynthesis) [Qu 2003, Almrud 2000]; L-ornithine -> putrescine + CO2 [Wallstrom 1999, Hsu 2006, Levin 2007, Hoeytoe 2007, Vanisree 2006, Kanerva 2008a, Bekaert 2008, Wu 2008, Liao 2008a, Maekitie 2010, Maekitie 2009b, Billaudel 2009b, Ivanov 2010, Singh 2018, Kim 2017, Wu 2015]; L-ornithine -> putrescine + CO2 (the enzyme is involved in polyamine biosynthesis, the enzyme is increased in cancer cells) [Tian 2007]; L-ornithine -> putrescine + CO2 (first enzyme in polyamine biosynthesis, the unique and tight regulation of the enzyme occurs at the levels of transcription, translation and protein degradation, dysregulation of ornithine decarboxylase during oncogenic transformation regulation occurs at the levels of transcription, translation and protein degradation, mechanisms, e.g. via the Ras effector pathways, and therapeutic potential, overview, ODC induction as a necessary step in MEK-induced tumorigenesis, enzyme inhibition reduces tumor growth, synergistic or additive effects, overview) [Shantz 2007]; the Raf/MEK/ERK pathway is involved in the regulation of ODC during skin tumorigenesis, the Raf/MEK/ERK cascade mediates ODC transcription and the PI 3-kinase cascade mediates ODC translation, overview, a single nucleotide polymorphism occurs in intron 1 of the ODC gene, which results in increased ODC expression in response to Myc [Shantz 2007]; increasing ODC activity is another way of prolactin preventing methotrexate-induced apoptosis, this induction of ODC activity enhances the expression of Bcl-2 strongly enough to bring about the anti-apoptotic function, prolactin-induced ODC activity is not required to upregulate Bcl-2 early, but indispensable in enhancing it later, overview [Hsu 2006]; L-ornithine -> putrescine + CO2 (ODC is the initial and rate-limiting enzyme in polyamine biosynthesis) [Nilsson 2006]; L-ornithine -> putrescine + CO2 (ODC is the first committed enzyme in the polyamine biosynthesis pathway) [Dufe 2007]; L-ornithine -> putrescine + CO2 (L-arginine reduces cell proliferation and ornithine decarboxylase activity in patients with colorectal adenoma and adenocarcinoma, overview) [Ma 2007]; L-ornithine -> putrescine + CO2 (the enzyme is involved in polyamine biosynthesis, polyamines participate in the cellular response to different structural classes of histone deacetylase inhibitors, overview) [Saunders 2006]
Natural substrates and products in Homo sapiens: ODC activity in tumor cell lines correlates with sensitivity to cell death induced by histone deacetylase inhibitors, polyamine depletion increases resistance to trichostatin A-induced cell death, but the G1 arrest in cell cycle is not sufficient, overview [Saunders 2006]; L-ornithine -> putrescine + CO2 (ODC is the first-rate limiting enzyme in the polyamine biosynthesis pathway, ODC plays a critical role in cell proliferation, and it is implicated as an essential promoter in normal cell cycles, activation of ODC is related to tumor promotion and progression, overview, expression of ODC is increased in gastric atrophy) [Miao 2007]; L-ornithine -> putrescine + CO2 (rate-limiting enzyme in polyamine biosynthesis) [Kanerva 2008a]; L-ornithine -> putrescine + CO2 (ODC is the rate-limiting enzyme in polyamine biosynthesis that decarboxylates ornithine to putrescine) [Deng 2008]; L-ornithine -> putrescine + CO2 (ODC is the first rate-limiting enzyme in the polyamine biosynthesis pathway) [Snapir 2008b]; ODC is degraded by the 26S proteasome after being ubiquinated, ODC degradation is greatly stimulated by its interaction with a polyamine-induced protein termed antizyme, interaction with antizyme stimulates ODC degradation due to a conformational change resulting in the exposure of it C-terminal proteasome recognition signal, overview [Snapir 2008b]; L-ornithine -> putrescine + CO2 (key enzyme of polyamine biosynthesis, essential role of the polyamines in cancer cell adaptation to hypoxic stress, effects of hypoxia on the polyamine system in cancer cells, overview. Compensatory up-regulation of polyamine transport on inhibition of ODC) [Svensson 2008]; L-ornithine; comment, then products: ODC is a key enzyme in mammalian polyamine biosynthesis that is up-regulated in various types of cancer putrescine + CO2 [Koomoa 2008]; additional information; comment, then products: ODC inhibition by alpha-difluoromethylornithine, and following polyamine depletion, activates opposing signaling pathways via phosphorylation of both Akt/protein kinase B and p27Kip1 in neuroblastoma (not stated) [Koomoa 2008]; L-ornithine -> putrescine + CO2 (Odc is the first and rate-limiting enzyme of polyamine biosynthesis) [Rounbehler 2009]; ornithine decarboxylase, the rate-limiting enzyme of polyamine biosynthesis, is a tumor promoter, provokes cell proliferation, and inhibits cell death, it interferes with macrophage-like differentiation and matrix metalloproteinase-9 expression by tumor necrosis factor alpha via NF-kappaB, ODC can directly inhibit and attenuate NF-kappaB DNA binding and transcriptional activation, mechanism, overview [Liao 2008a]
Natural substrates and products in Homo sapiens: L-ornithine -> putrescine + CO2 (ODC is the rate-limiting enzyme of the polyamine biosynthetic pathway, and plays an important role in cell cycle, tumor promotion and anti-apoptosis) [Hsu 2008]; ornithine decarboxylase attenuates leukemic chemotherapy drugs-induced cell apoptosis and arrest in human promyelocytic HL-60 cells. With higher ODC activity, cells are resistant to the cancer chemotherapeutic drugs-induced apoptosis and keep on the cell cycle rolling with the significant interference in G1/S arrest caused by VP-16 and G2/M arrest by TAX, overview [Hsu 2008]; L-ornithine -> putrescine + CO2 (ODC is the rate-limiting enzyme in polyamine biosynthesis) [Liao 2008b]; curcumin-induced apoptosis occurs through a mechanism of down-regulating ODC and along a ROS-dependent mitochondria-mediated pathway [Liao 2008b]
Substrates and products in Homo sapiens: L-Orn -> Putrescine + CO2 [Hietala 1990, Steven 1989, Halmekyto 1991]; L-ornithine -> putrescine + CO2 [Bachrach 2002, Qu 2003, Almrud 2000, Tian 2007, Shantz 2007, Nilsson 2006, Dufe 2007, Ma 2007, Saunders 2006, Miao 2007, Deng 2008, Snapir 2008b, Svensson 2008, Koomoa 2008, Rounbehler 2009, Hsu 2008, Liao 2008b, Kucharzewska 2010, Singh 2018]; D-ornithine -> putrescine + CO2 (very weak activity) [Qu 2003]; L-ornithine ODC is a key enzyme in mammalian polyamine biosynthesis that is up-regulated in various types of cancer; products: putrescine + CO2 [Koomoa 2008]; ODC inhibition by alpha-difluoromethylornithine, and following polyamine depletion, activates opposing signaling pathways via phosphorylation of both Akt/protein kinase B and p27Kip1 in neuroblastoma; products: (not stated) [Koomoa 2008]
Cofactors in Homo sapiens: pyridoxal 5'-phosphate [Qu 2003, Almrud 2000, Tian 2007, Shantz 2007, Hsu 2006, Nilsson 2006, Dufe 2007, Levin 2007, Hoeytoe 2007, Vanisree 2006, Saunders 2006, Miao 2007, Kanerva 2008a, Snapir 2008b, Svensson 2008, Liao 2008a, Maekitie 2010, Maekitie 2009b, Billaudel 2009b, Snapir 2008c, Singh 2018, Kim 2017]; pyridoxal 5'-phosphate (dependent on) [Wu 2008, Ivanov 2010]; pyridoxal 5'-phosphate (each active site of the homodimer is composed of one pyridoxal 5'-phosphate binding site, made up mainly of the N-terminal domain of one monomer) [Wu 2015]
Activators (+) in Homo sapiens: ODC induction, e.g. in response to the tumor promoter 12-O-tetradecanoylphorbol-13-acetate, is a necessary step in MEK-induced tumorigenesis, overview, ODC is induced during carcinogenesis by a variety of oncogenic stimuli, ODC activity is induced in cells that overexpress the translation initiation factor eIF4E, overview [Shantz 2007]; ODC expression is induced by prolactin through the protein kinase C delta pathway leading to upregulation of Bcl-2 expression and thereby prevention of tumor necrosis factor alpha- and methotrexate-induced apoptosis, rottlerin, a protein kinase C delta inhibitor, completely blocks the induction of ODC activity by prolactin, while alpha-difluoromethylornithine does not, Bcl-2 has no effect on the activity and expression of ODC [Hsu 2006]; trichostatin A induces ODC activity and cell death in cancer cells [Saunders 2006]; activation of ODC is related to tumor promotion and progression [Miao 2007]; ornithine decarboxylase paralogue (ornithine decarboxylase paralogue acts as a regulator of ODC activity and inhibits its proteasomal degradation) [Kanerva 2008a]; ornithine decarboxylase paralogue (ODCp, degraded by the ubiquitin-dependent pathway. The ornithine decarboxylase paralogue antizyme inhibitor ODCp acts as a regulator of ODC activity and inhibits its proteasomal degradation. ODCp binds antizymes, AZs, with higher affinity than does ODC and releases active ODC from catalytically inactive ODC-AZ complexes, overview) [Kanerva 2008a]; antizyme inhibitor 2 [Maekitie 2010, Maekitie 2009b]; antizyme inhibitors are homologs of ODC that have lost their decarboxylation activity but have retained their ability to bind the ODC inhibitor antizyme, in most cases even more tightly than ODC [Ivanov 2010]; antizyme inhibitor AzI1 (AzI1 stimulates ODC activity, polyamine uptake and growth rate of enzyme ODC. AzI saves ODC from Az-induced degradation and it increases polyamine uptake. Superiority of AzI1 to ODCp in inhibiting the Az-stimulated ODC degradation. AzI, likeODCp, is degraded in a ubiquitin-dependent manner, in a reaction that does not require either interaction with Az or the integrity of its C-terminus) [Snapir 2008c]; ODCp (ODC-related protein or ODC paralogue, another ODCp is suggested to function as antizyme, like AzI, showing ability to increase ODC activity and inhibit Az-stimulated ODC degradation in vitro. ODCp is indeed capable of negating Az functions, as reflected by its ability to increase ODC activity and polyamine uptake and by its ability to provide growth advantage in stably transfected cells. But ODCp is less potent than AzI1 in stimulating ODC activity, polyamine uptake, and growth rate. ODCp, like AzI, is degraded in a ubiquitin-dependent manner, in a reaction that does not require either interaction with Az or the integrity of its C-terminus. Its degradation is inhibited by inactivation of a thermosensitive ubiquitin-activating enzyme, E1. And Az inhibits ODCp degradation by interfering with its ubiquitination. Interaction with Az actually stabilizes ODCp by interfering with its ubiquitination. An ODCp chimaera containing the C-terminal degradation signal of ODC is still stabilized by Az. Superiority of AzI1 to ODCp in inhibiting the Az-stimulated ODC degradation because ODCp shows lower affinity towards Az (Az1 and Az3). Human ODCp is stably overexpressed in NIH 3T3-derived cells and in HEK-293 cells, either alone or together with Az1) [Snapir 2008c]
Inhibitors (-) in Homo sapiens: (-)-epigallocatechin-3-gallate (polyphenolic compound of green tea with putative anti-cancer activity) [Bachrach 2002]; (DL)-difluoromethylornithine (irreversible inactivation, 50% inhibition at 0.0075 mM D-difluoromethylornithine) [Qu 2003]; D-ornithine (1.5 mM, 50% inhibition) [Qu 2003]; enzyme activity decreases upon addition of L-arginine or L-methionine to growth medium, but L-arginine or L-methionine are not inhibitory to enzyme [Chabanon 2005]; some chemotherapeutic agents aim at reducing ODC expression and show inhibitory effects on cancer cell growth, overview [Tian 2007]; alpha-difluoromethylornithine (i.e. DFMO, irreversible inactivator, physiologic effects, e.g. causes arrest in G1 phase in neuroblastoma cells, the cytostatic effect is reversible by putrescine, overview, acts synergistically with SAM486A, MDL-73811, cisplatin, and 5-fluorouracil) [Shantz 2007]; antizyme (an important endogenous regulator of ODC and polyamine homeostasis, overview, the wild type form of ODC has an extremely short half life of 20-30 min, and its degradation is mediated by antizyme, which binds to the monomeric form of ODC, preventing formation of the enzymatically active homodimer, and then targets ODC for degradation) [Shantz 2007]; the enzyme is induced by phorbol esters, rapamycin, which blocks phosphorylation of 4E-BP1, inhibits the induction of ODC in response to serum [Shantz 2007]; Bcl-2 has no effect on the activity and expression of ODC [Hsu 2006]; 1-amino-oxy-3-aminopropane (i.e. APA, analysis of the mode of the inhibitor binding to the enzyme, no oxime formation between APA and pyridoxal 5'-phosphate, homology modelling, overview) [Dufe 2007]; alpha-difluoromethylornithine (irreversible inhibitor, a curative agent of West African sleeping sickness) [Dufe 2007]; L-arginine (L-arginine reduces cell proliferation and ornithine decarboxylase activity in patients with colorectal adenoma and adenocarcinoma, overview) [Ma 2007]; alpha-difluoromethylornithine [Levin 2007, Kucharzewska 2010]; serum deprivation reduces enzyme activity by 87.6% in SH-SY5Y cells, overview, enzyme activity is not affected in secondary cell lines exposed to 872 MHz RF radiation, overview [Hoeytoe 2007]; N-acetylcysteine (decreases enzyme activity in lung carcinoma NCI-H82 cells and reduces the cell viability, overview) [Vanisree 2006]; vitamin C (decreases enzyme activity in lung carcinoma NCI-H82 cells and reduces the cell viability, overview) [Vanisree 2006]
Inhibitors (-) in Homo sapiens: alpha-difluoromethylornithine (inhibition of ODC by alpha-difluoromethylornithine increases resistance to trichostatin A-induced cell death in HCT116 cells) [Saunders 2006]; alpha-difluoromethylornithine (irreversible inhibitor of ODC) [Miao 2007]; antizyme (the ornithine decarboxylase paralogue antizyme inhibitor ODCp acts as a regulator of ODC activity and inhibits its proteasomal degradation. ODCp binds antizymes, AZs, with higher affinity than does ODC and releases active ODC from catalytically inactive ODC-AZ complexes, overview) [Kanerva 2008a]; antizyme 1 (ODC is regulated by specific inhibitors, antizymes which in turn are inhibited by antizyme inhibitors. ODC alone is not degraded in reticulocyte lysate, whereas in the presence of antizyme 1, the degradation occurs rapidly. When antizyme inhibitor or ODC paralogue is added to the mixture, the antizyme 1-induced degradation of ODC is prevented.) [Kanerva 2008a]; ODC is degraded in an ubiquitin-independent manner mediated by antizyme 1 [Kanerva 2008a]; enzyme degradation is enhanced by antizyme, a polyamine-induced protein, this is prevented by ODCp, a brain- and testis-specific ornithine decarboxylase paralogue, overview [Snapir 2008a]; antizyme (antizymes are small polyamine-induced proteins that function as feedback regulators of cellular polyamine homeostasis. They bind to transient ODC monomeric subunits, resulting in inhibition of ODC activity and targeting ODC to ubiquitin-independent proteasomal degradation, unlike antizyme 1 and antizyme 2, which efficiently inhibit ODC activity and stimulate its proteasomal degradation, antizyme 3 poorly inhibits ODC activity and fails to promote ODC degradation. Furthermore, Az3 actually stabilizes ODC, probably by protecting it from the effect of Az1, overview. Interaction with antizyme stimulates ODC degradation due to a conformational change resulting in the exposure of it C-terminal proteasome recognition signal, overview. Az2 and Az3 are cloned by RT-PCR using RNA isolated from mouse liver and testis respectively, and expressed in HEK-293 cells) [Snapir 2008b]; Ornithine decarboxylase antizyme (ornithine decarboxylase antizymes are proteins which negatively regulate cellular polyamine levels via their affects on polyamine synthesis and cellular uptake, development of a computer tool, OAF or ODC antizyme finder, for identifying antizyme encoding sequences in spliced or intronless nucleic acid sequenes, overview) [Bekaert 2008]
Inhibitors (-) in Homo sapiens: alpha-difluoromethylornithine (i.e. DFMO or eflornithine) [Svensson 2008]; hypoxia deminishes ODC expression, ODC inhibition enhances the anti-tumor effect of antiangiogenesis therapy [Svensson 2008]; alpha-difluoromethylornithine i.e. DFMO, ODC inhibition by alpha-difluoromethylornithine activates opposing signaling pathways via phosphorylation of both Akt/protein kinase B and p27Kip1 in neuroblastoma, inhibition of ODC by DFMO promotes cell survival by inducing the phosphorylation of Akt/PKB at residue Ser473 and glycogen synthase kinase-3B at Ser9, DFMO also induces the phosphorylation of p27Kip1 at residues Ser10, involved in nuclear export, and Thr198, involved in protein stabilization, but not Thr187, involved in proteasomal degradation,inhibition mechanism, overview [Koomoa 2008]; alpha-difluoromethylornithine (DFMO, a Odc suicide inhibitor, selective anticancer effects of DFMO on mouse and human MYCN-amplified neuroblastoma, overview) [Rounbehler 2009]; alpha-DL-difluoromethylornithine (a medically used, irreversible inhibitor of ODC) [Wu 2008]; methyl N-[[3-hydroxy-5-(hydroxymethyl)-2-methylpyridin-4-yl]methyl]-1-methylhistidinate [Wu 2008]; methyl N-[[3-hydroxy-5-(hydroxymethyl)-2-methylpyridin-4-yl]methyl]histidinate [Wu 2008]; methyl N5-(tert-butoxycarbonyl)-N2-{[3-hydroxy-5-(hydroxymethyl)-2-methylpyridin-4-yl]methyl}-L-ornithinate [Wu 2008]; no inhibition by phosphopyridoxyl-pyridine-D-Ala and BOC-protected phosphopyridoxyl-alpha,gamma-diaminobutyric acid, coenzyme derivative inhibitor development, molecular modeling and inhibition mechanism, binding model of the phosphopyridoxyl conjugates in the active site of hODC, overview [Wu 2008]; phosphopyridoxyl-histidine [Wu 2008]; phosphopyridoxyl-L-tryptophan methyl ester [Wu 2008]; phosphopyridoxyl-phenylalanine [Wu 2008]; pyridoxyl-L-phenylalanine methyl ester [Wu 2008]; pyridoxyl-L-tryptophan methyl ester [Wu 2008]; alpha-difluoromethylornithine (an irreversible inhibitor of ODC, cannot recover MMP-9 activation following NF-kappaB inhibitor treatment in parental cells) [Liao 2008a]; DL-alpha-difluoromethylornithine (DFMO, an irreversible suicide inhibitor. DFMO inhibits growth of endometrial cancer cells in vitro and DFMO treatment significantly reduces endometrial tumor growth in vivo) [Kim 2017]; Antizyme1 (AZ1, molecular basis for the inactivation of ODC by AZ1, analysis of the interactions between ODC and AZ1, overview. The ODC-cAZ1 complex forms a heterodimer, which consists of one ODC monomer and one AZ1 molecule, AZ1 is embedded into a concave surface formed between the N- and C-domains of ODC. Binding of the truncated cAZ1 to ODC occludes the binding of a second molecule of ODC to form the active homodimer, thus the substrate binding site is disrupted and ODC is inactivated. The binding of cAZ1 to ODC causes a global conformational change of ODC and renders its C-terminal region flexible, therefore exposing this region for degradation by the 26S proteasome. AZ1 inhibits ODC activity, exhibits anti-tumor activities, and may be considered a tumor suppressor) [Wu 2015]
Ki in Homo sapiens: 0.000001 mM for 1-amino-oxy-3-aminopropane (pH 7.5, 37°C, recombinant enzyme) [Dufe 2007]
Specific activity in Homo sapiens: less than 0.0000001 mM of D-ornithine decarboxylate/min/mg [Qu 2003]; 6 µmol/min/mg [Qu 2003]; assay to quantify enzyme levels in formalin-fixed tumor tissues based on antibody coupled to Alexa 647 dye [Levin 2004]; activity in patients with colorectal adenoma and adenocarcinoma, overview [Ma 2007]; regional enzyme activity in the heart, overview, tumor enzyme activity in relation to progression-free survival, overview [Levin 2007]; 0.11 µmol/min/mg (about, ODC activity in anaplastic gliomas) [Levin 2007]; 3-(4,5-dimethylthiazol-2-yl)-2,5-diphenyltetrazolium bromide cell viability assay [Saunders 2006]; immunohistochemical assay of ODC protein in gastric precancerous and cancerous lesions, overview [Miao 2007]; The ODC activity is determined by measuring the release of CO2 from L-ornithine, in vitro-translated proteins are combined in the proportion 2.5:1:7 (ODC:antizyme 1:ODC paralogue/AZIN2), ODC activity increases in the reaction mixtures containing ODC with either ODC paralogue or antizyme inhibitor together with antizyme 1 compared with the control reaction containing ODC with antizyme 1 [Kanerva 2008a]

References:
[Hietala 1990] Hietala, O.A.; Yum, K.Y.; Pilon, J.; O'Donnell, K.; Holroyde, C.P.; Kline, I.; Reichard, G.A.; Litwin, S.; Gilmour, S.K.; O'Brien, T.G. Properties of ornithine decarboxylase in human colorectal adenocarcinomas (1990), Cancer Res., 50, 2088-2094.
[Steven 1989] Steven, F.S.; Williams, L.A.; Warne, P.; Tucker, D.F. Fluorescent location of ornithine decarboxylase employing derivatives of the specific inhibitor alpha-difluoromethyl ornithine (1989), J. Enzyme Inhib., 3, 133-143.
[Halmekyto 1991] Halmekyto, M.; Alhonen, L.; Wahlfors, J.; Sinervirta, R.; Eloranta, T.; Janne, J. Characterization of a transgenic mouse line over-expressing the human ornithine decarboxylase gene (1991), Biochem. J., 15, 895-898.
[Bachrach 2002] Bachrach, U.; Wang, Y.C. Cancer therapy and prevention by green tea: role of ornithine decarboxylase (2002), Amino Acids, 22, 1-13.
[Qu 2003] Qu, N.; Ignatenko, N.A.; Yamauchi, P.; Stringer, D.E.; Levenson, C.; Shannon, P.; Perrin, S.; Gerner, E.W. Inhibition of human ornithine decarboxylase activity by enantiomers of difluoromethylornithine (2003), Biochem. J., 375, 465-470.
[Almrud 2000] Almrud, J.J.; Oliveira, M.A.; Kern, A.D.; Grishin, N.V.; Phillips, M.A.; Hackert, M.L. Crystal structure of human ornithine decarboxylase at 2.1 A resolution: structural insights to antizyme binding (2000), J. Mol. Biol., 295, 7-16.
[Wallstrom 1999] Wallstrom, E.L.; Persson, L. No role of the 5' untranslated region of ornithine decarboxylase mRNA in the feedback control of the enzyme (1999), Mol. Cell. Biochem., 197, 71-78.
[Chabanon 2005] Chabanon, H.; Aubel, C.; Larvaron, P.; Villard, C.; Carraro, V.; Brachet, P. Ornithine decarboxylase activity is inhibited by the polyamine precursor amino acids at the protein stability level in Caco-2 cells (2005), Biochim. Biophys. Acta, 1723, 74-81.
[Stabellini 2004] Stabellini, G.; Brugnoli, F.; Calastrini, C.; Vizzotto, L.; Vertemati, M.; Baroni, T.; Caramelli, E.; Marinucci, L.; Pellati, A.; Bertagnolo, V. Ornithine decarboxylase, polyamines and CD11b expression in HL-60 cells during differentiation induced by retinoic acid (2004), Biomed. Pharmacother., 58, 401-406.
[Linsalata 2004] Linsalata, M.; Russo, F.; Berloco, P.; Caruso, M.L.; Matteo, G.D.; Cifone, M.G.; Simone, C.D.; Ierardi, E.; Di Leo, A. The influence of Lactobacillus brevis on ornithine decarboxylase activity and polyamine profiles in Helicobacter pylori-infected gastric mucosa (2004), Helicobacter, 9, 165-172.
[Schipper 2004] Schipper, R.G.; Cuijpers, V.M.; De Groot, L.H.; Thio, M.; Verhofstad, A.A. Intracellular localization of ornithine decarboxylase and its regulatory protein, antizyme-1 (2004), J. Histochem. Cytochem., 52, 1259-1266.
[Levin 2004] Levin, V.A.; Jochec, J.L.; Shantz, L.M.; Koch, P.E.; Pegg, A.E. Tissue-based assay for ornithine decarboxylase to identify patients likely to respond to difluoromethylornithine (2004), J. Histochem. Cytochem., 52, 1467-1474.
[Young 2006] Young, L.; Salomon, R.; Au, W.; Allan, C.; Russell, P.; Dong, Q. Ornithine decarboxylase (ODC) expression pattern in human prostate tissues and ODC transgenic mice (2006), J. Histochem. Cytochem., 54, 223-229.
[Tian 2007] Tian, H.; Liu, X.; Zhang, B.; Sun, Q.; Sun, D. Adenovirus-mediated expression of both antisense ornithine decarboxylase and S-adenosylmethionine decarboxylase inhibits lung cancer cell growth (2007), Acta Biochim. Biophys. Sin., 39, 423-430.
[Shantz 2007] Shantz, L.M.; Levin, V.A. Regulation of ornithine decarboxylase during oncogenic transformation: mechanisms and therapeutic potential (2007), Amino Acids, 33, 213-223.
[Hsu 2006] Hsu, P.C.; Hour, T.C.; Liao, Y.F.; Hung, Y.C.; Liu, C.C.; Chang, W.H.; Kao, M.C.; Tsay, G.J.; Hung, H.C.; Liu, G.Y. Increasing ornithine decarboxylase activity is another way of prolactin preventing methotrexate-induced apoptosis: crosstalk between ODC and BCL-2 (2006), Apoptosis, 11, 389-399.
[Nilsson 2006] Nilsson, T.; Bogdanovic, N.; Volkman, I.; Winblad, B.; Folkesson, R.; Benedikz, E. Altered subcellular localization of ornithine decarboxylase in Alzheimers disease brain (2006), Biochem. Biophys. Res. Commun., 344, 640-646.
[Dufe 2007] Dufe, V.T.; Ingner, D.; Heby, O.; Khomutov, A.R.; Persson, L.; Al-Karadaghi, S. A structural insight into the inhibition of human and Leishmania donovani ornithine decarboxylases by 1-amino-oxy-3-aminopropane (2007), Biochem. J., 405, 261-268.
[Ma 2007] Ma, Q.; Wang, Y.; Gao, X.; Ma, Z.; Song, Z. L-arginine reduces cell proliferation and ornithine decarboxylase activity in patients with colorectal adenoma and adenocarcinoma (2007), Clin. Cancer Res., 13, 7407-7412.
[Levin 2007] Levin, V.A.; Jochec, J.L.; Shantz, L.M.; Aldape, K.D. Relationship between ornithine decarboxylase levels in anaplastic gliomas and progression-free survival in patients treated with DFMO-PCV chemotherapy (2007), Int. J. Cancer, 121, 2279-2283.
[Hoeytoe 2007] Hoeytoe, A.; Juutilainen, J.; Naarala, J. Ornithine decarboxylase activity is affected in primary astrocytes but not in secondary cell lines exposed to 872 MHz RF radiation (2007), Int. J. Radiat. Biol., 83, 367-374.
[Vanisree 2006] Vanisree, A.J.; Shyamaladevi, C.S. The effect of N-acetylcysteine in combination with vitamin C on the activity of ornithine decarboxylase of lung carcinoma cells - in vitro (2006), Life Sci., 79, 654-659.
[Saunders 2006] Saunders, L.R.; Verdin, E. Ornithine decarboxylase activity in tumor cell lines correlates with sensitivity to cell death induced by histone deacetylase inhibitors (2006), Mol. Cancer Ther., 5, 2777-2785.
[Miao 2007] Miao, X.P.; Li, J.S.; Li, H.Y.; Zeng, S.P.; Zhao, Y.; Zeng, J.Z. Expression of ornithine decarboxylase in precancerous and cancerous gastric lesions (2007), World J. Gastroenterol., 13, 2867-2871.
[Kanerva 2008a] Kanerva, K.; Makitie, L.T.; Pelander, A.; Heiskala, M.; Andersson, L.C. Human ornithine decarboxylase paralogue (ODCp) is an antizyme inhibitor but not an arginine decarboxylase (2008), Biochem. J., 409, 187-192.
[Deng 2008] Deng, W.; Jiang, X.; Mei, Y.; Sun, J.; Ma, R.; Liu, X.; Sun, H.; Tian, H.; Sun, X. Role of ornithine decarboxylase in breast cancer (2008), Acta Biochim. Biophys. Sin., 40, 235-243.
[Snapir 2008a] Snapir, Z.; Keren-Paz, A.; Bercovich, Z.; Kahana, C. ODCp, a brain- and testis-specific ornithine decarboxylase paralogue, functions as an antizyme inhibitor, although less efficiently than AzI1 (2008), Biochem. J., 410, 613-619.
[Snapir 2008b] Snapir, Z.; Keren-Paz, A.; Bercovich, Z.; Kahana, C. Antizyme-3 inhibits polyamine uptake and ornithine decarboxylase (ODC) activity, but does not stimulate ODC degradation (2008), Biochem. J., 419, 99-103.
[Bekaert 2008] Bekaert, M.; Ivanov, I.P.; Atkins, J.F.; Baranov, P.V. Ornithine decarboxylase antizyme finder (OAF): fast and reliable detection of antizymes with frameshifts in mRNAs (2008), BMC Bioinformatics, 9, 178.
[Svensson 2008] Svensson, K.J.; Welch, J.E.; Kucharzewska, P.; Bengtson, P.; Bjurberg, M.; Pahlman, S.; Ten Dam, G.B.; Persson, L.; Belting, M. Hypoxia-mediated induction of the polyamine system provides opportunities for tumor growth inhibition by combined targeting of vascular endothelial growth factor and ornithine decarboxylase (2008), Cancer Res., 68, 9291-9301.
[Koomoa 2008] Koomoa, D.L.; Yco, L.P.; Borsics, T.; Wallick, C.J.; Bachmann, A.S. Ornithine decarboxylase inhibition by alpha-difluoromethylornithine activates opposing signaling pathways via phosphorylation of both Akt/protein kinase B and p27Kip1 in neuroblastoma (2008), Cancer Res., 68, 9825-9831.
[Rounbehler 2009] Rounbehler, R.J.; Li, W.; Hall, M.A.; Yang, C.; Fallahi, M.; Cleveland, J.L. Targeting ornithine decarboxylase impairs development of MYCN-amplified neuroblastoma (2009), Cancer Res., 69, 547-553.
[Hubner 2008] Hubner, R.A.; Muir, K.R.; Liu, J.F.; Logan, R.F.; Grainge, M.J.; Houlston, R.S.; Houlston, R.S. Ornithine decarboxylase G316A genotype is prognostic for colorectal adenoma recurrence and predicts efficacy of aspirin chemoprevention (2008), Clin. Cancer Res., 14, 2303-2309.
[Wu 2008] Wu, F.; Gehring, H. Structural requirements for novel coenzyme-substrate derivatives to inhibit intracellular ornithine decarboxylase and cell proliferation (2008), FASEB J., 23, 565-574.
[Liao 2008a] Liao, Y.F.; Hung, H.C.; Hsu, P.C.; Kao, M.C.; Hour, T.C.; Tsay, G.J.; Liu, G.Y. Ornithine decarboxylase interferes with macrophage-like differentiation and matrix metalloproteinase-9 expression by tumor necrosis factor alpha via NF-kappaB (2008), Leuk. Res., 32, 1124-1140.
[Hsu 2008] Hsu, P.C.; Hung, H.C.; Liao, Y.F.; Liu, C.C.; Tsay, G.J.; Liu, G.Y. Ornithine decarboxylase attenuates leukemic chemotherapy drugs-induced cell apoptosis and arrest in human promyelocytic HL-60 cells (2008), Leuk. Res., 32, 1530-1540.
[Liao 2008b] Liao, Y.F.; Hung, H.C.; Hour, T.C.; Hsu, P.C.; Kao, M.C.; Tsay, G.J.; Liu, G.Y. Curcumin induces apoptosis through an ornithine decarboxylase-dependent pathway in human promyelocytic leukemia HL-60 cells (2008), Life Sci., 82, 367-375.
[Maekitie 2010] Maekitie, L.T.; Kanerva, K.; Polvikoski, T.; Paetau, A.; Andersson, L.C. brain neurons express ornithine decarboxylase-activating antizyme inhibitor 2 with accumulation in Alzheimers disease (2010), Brain Pathol., 20, 571-580.
[Zell 2009] Zell, J.A.; Ziogas, A.; Ignatenko, N.; Honda, J.; Qu, N.; Bobbs, A.S.; Neuhausen, S.L.; Gerner, E.W.; Anton-Culver, H. Associations of a polymorphism in the ornithine decarboxylase gene with colorectal cancer survival (2009), Clin. Cancer Res., 15, 6208-6216.
[Grimminger 2010] Grimminger, P.P.; Schneider, P.M.; Metzger, R.; Vallboehmer, D.; Danenberg, K.D.; Danenberg, P.V.; Hoelscher, A.H.; Brabender, J. Ornithine decarboxylase mRNA expression in curatively resected non-small-cell lung cancer (2010), Clin. Lung Cancer, 11, 114-119.
[Brown 2009] Brown, I.; Halliday, S.; Greig, H.; Heys, S.D.; Wallace, H.M.; Schofield, A.C. Genetic polymorphism in ornithine decarboxylase and risk of breast cancer (2009), Fam. Cancer, 8, 307-311.
[Maekitie 2009b] Maekitie, L.T.; Kanerva, K.; Sankila, A.; Andersson, L.C. High expression of antizyme inhibitor 2, an activator of ornithine decarboxylase in steroidogenic cells of human gonads (2009), Histochem. Cell Biol., 132, 633-638.
[Geerts 2010] Geerts, D.; Koster, J.; Albert, D.; Koomoa, D.L.; Feith, D.J.; Pegg, A.E.; Volckmann, R.; Caron, H.; Versteeg, R.; Bachmann, A.S. The polyamine metabolism genes ornithine decarboxylase and antizyme 2 predict aggressive behavior in neuroblastomas with and without MYCN amplification (2010), Int. J. Cancer, 126, 2012-2024.
[Billaudel 2009b] Billaudel, B.; Taxile, M.; Poulletier de Gannes, F.; Ruffie, G.; Lagroye, I.; Veyret, B. Effects of exposure to DAMPS and GSM signals on ornithine decarboxylase (ODC) activity: II. SH-SY5Y human neuroblastoma cells (2009), Int. J. Radiat. Biol., 85, 519-522.
[Ivanov 2010] Ivanov, I.P.; Firth, A.E.; Atkins, J.F. Recurrent emergence of catalytically inactive ornithine decarboxylase homologous forms that likely have regulatory function (2010), J. Mol. Evol., 70, 289-302.
[Kucharzewska 2010] Kucharzewska, P.; Welch, J.E.; Svensson, K.J.; Belting, M. Ornithine decarboxylase and extracellular polyamines regulate microvascular sprouting and actin cytoskeleton dynamics in endothelial cells (2010), Exp. Cell Res., 316, 2683-2691.
[Lange 2014] Lange, I.; Geerts, D.; Feith, D.J.; Mocz, G.; Koster, J.; Bachmann, A.S. Novel interaction of ornithine decarboxylase with sepiapterin reductase regulates neuroblastoma cell proliferation (2014), J. Mol. Biol., 426, 332-346.
[Liu 2011] Liu, Y.C.; Hsu, D.H.; Huang, C.L.; Liu, Y.L.; Liu, G.Y.; Hung, H.C. Determinants of the differential antizyme-binding affinity of ornithine decarboxylase (2011), PLoS ONE, 6, e26835.
[Kanerva 2008b] Kanerva, K.; Maekitie, L.T.; Pelander, A.; Heiskala, M.; Andersson, L.C. Human ornithine decarboxylase paralogue (ODCp) is an antizyme inhibitor but not an arginine decarboxylase (2008), Biochem. J., 409, 187-192 .
[Snapir 2008c] Snapir, Z.; Keren-Paz, A.; Bercovich, Z.; Kahana, C. ODCp, a brain- and testis-specific ornithine decarboxylase paralogue, functions as an antizyme inhibitor, although less efficiently than AzI1 (2008), Biochem. J., 410, 613-619 .
[Singh 2018] Singh, K.; Coburn, L.A.; Asim, M.; Barry, D.P.; Allaman, M.M.; Shi, C.; Washington, M.K.; Luis, P.B.; Schneider, C.; Delgado, A.G.; Piazuelo, M.B.; Cleveland, J.L.; Gobert, A.P.; Wilson, K.T. Ornithine decarboxylase in macrophages exacerbates colitis and promotes colitis-associated colon carcinogenesis by impairing M1 immune responses (2018), Cancer Res., 78, 4303-4315 .
[Kim 2017] Kim, H.I.; Schultz, C.R.; Buras, A.L.; Friedman, E.; Fedorko, A.; Seamon, L.; Chandramouli, G.V.R.; Maxwell, G.L.; Bachmann, A.S.; Risinger, J.I. Ornithine decarboxylase as a therapeutic target for endometrial cancer (2017), PLoS ONE, 12, e0189044 .
[Wu 2015] Wu, D.; Kaan, H.Y.; Zheng, X.; Tang, X.; He, Y.; Vanessa Tan, Q.; Zhang, N.; Song, H. Structural basis of ornithine decarboxylase inactivation and accelerated degradation by polyamine sensor Antizyme1 (2015), Sci. Rep., 5, 14738 .